Organism: Homo sapiens

Complexes listed under this subunit:
1. [this subunit] x2 [PDB; PDB:4wgk]

Subunit: ASAH2